ubiquitin carboxyl-terminal hydrolase 26/29/37
KEGG ortholog K11850
Symbol: USP26_29_37
EC: 3.4.19.12

Functional classification
- Enzymes > 3. Hydrolases > 3.4  Acting on peptide bonds (peptidases) > 3.4.19  Omega peptidases > 3.4.19.12  ubiquitinyl hydrolase 1
- Peptidases > Cysteine Peptidases > Family C19: ubiquitin-specific protease family
- Ubiquitin system > Deubiquitinating enzyme (DUB) > Ubiquitin-specific proteases (UBPs) > UBP/USP

Genes in model organisms
- Homo sapiens (human): USP29, USP37, USP26
- Mus musculus (house mouse): Usp37, Usp29, Usp26
- Caenorhabditis elegans (nematode): duo-3
- Rattus norvegicus (rat): Usp37, Usp26, Usp29
- Danio rerio (zebrafish): usp37

Cross-references
- GO: 0004843

References
- Dirac AM and Bernards R. The deubiquitinating enzyme USP26 is a regulator of androgen receptor signaling. Mol Cancer Res 8:844-54 (2010) doi:10.1158/1541-7786.MCR-09-0424
